Relations of Homo sapiens TRIM66 in Comparative Toxicogenomics Database, through Pathway Commons
This database curates links between chemicals and genes. Its gene-to-gene pairs are inferred by rule, often only because both genes are linked to the same chemical, so the cited papers may not show a direct effect.

TRIM66 has its expression controlled by INS [PMID 28628672].
TRIM66 is affected by 3-isobutyl-1-methyl-7H-xanthine [PMID 28628672]; 4,4'-sulfonyldiphenol [PMID 28628672]; N(alpha)-methyl-L-tryptophan [PMID 31054353]; N-methyl-4-phenylpyridinium [PMID 24810058]; aflatoxin B1 [PMID 30157460]; aristolochic acid A [PMID 33212167]; benzo[a]pyrene [PMID 27901495, 30157460]; benzo[e]pyrene [PMID 30157460]; bisphenol A [PMID 24901218]; bisphenol F [PMID 28628672]; cisplatin [PMID 27392435]; cyclosporin A [PMID 25562108]; dexamethasone [PMID 28628672]; indometacin [PMID 28628672]; leflunomide [PMID 28988120]; methapyrilene [PMID 30157460]; urethane [PMID 28818685]; valproic acid [PMID 29154799].